SMARCD3: innate immunity interactions
Curated in InnateDB. Organism: Homo sapiens.

Complex of 3 interactors (physical association). pull down, PMID 14701856
PPARG interacts with SMARCD3 (physical association). two hybrid, PMID 14701856
SMARCD3 interacts with SMARCA4 (physical association). anti bait coimmunoprecipitation, epithelial cell, cervical cancer cell line, PMID 14701856; affinity chromatography technology, PMID 22068056; affinity chromatography technology, PMID 14701856
SMARCD3 physically interacts with PPARG (physical interaction). pull down, PMID 14701856; two hybrid, PMID 14701856
SMARCD3 physically interacts with Rxra (physical interaction). pull down, PMID 14701856
STARD13 interacts with SMARCD3 (physical association). two hybrid, PMID 14697242